MNXR201802: reaction in the MetaNetX namespace

Reaction: adenosine 3',5'-bisphosphate (MNXM1103458) [side 1] + ADP (MNXM40333) [side 2] = adenosine 3',5'-bisphosphate (MNXM1103458) [side 2] + ADP (MNXM40333) [side 1]
Mass and charge balanced. Transport between compartments.
Compounds:
- adenosine 3',5'-bisphosphate (MNXM1103458; chebi:58343), C10H11N5O10P2, charge -4, SMILES NC1=NC=NC2=C1N=CN2[C@@H]1O[C@H](COP(=O)([O-])[O-])[C@@H](OP(=O)([O-])[O-])[C@H]1O
- ADP (MNXM40333; chebi:456216), C10H12N5O10P2, charge -3, SMILES NC1=NC=NC2=C1N=CN2[C@@H]1O[C@H](COP(=O)([O-])OP(=O)([O-])[O-])[C@@H](O)[C@H]1O

The same reaction in each source database:
- Rhea 72847: adenosine 3',5'-bisphosphate(in) + ADP(out) = adenosine 3',5'-bisphosphate(out) + ADP(in)
